Organism: Staphylococcus epidermidis (strain ATCC 12228 / FDA PCI 1200)

Sub-pathway: L-glutamate 5-semialdehyde from L-ornithine
Step 1 of 1: Ornithine aminotransferase, gene rocD (SE_0653), UniProt Q8CT82, EC 2.6.1.13
  a 2-oxocarboxylate + L-ornithine = L-glutamate 5-semialdehyde + an L-alpha-amino acid [RHEA:13877]
  Cofactors: pyridoxal 5'-phosphate
  Location: Cytoplasm
  Function: Catalyzes the interconversion of ornithine to glutamate semialdehyde.
  Evidence for the pathway: by sequence model

Sub-pathway: L-proline from L-glutamate 5-semialdehyde
Step 1 of 1: Pyrroline-5-carboxylate reductase, gene proC (SE_1186), UniProt Q8CP51, EC 1.5.1.2
  L-proline + NADP(+) = (S)-1-pyrroline-5-carboxylate + NADPH + 2 H(+) [RHEA:14109]
  L-proline + NAD(+) = (S)-1-pyrroline-5-carboxylate + NADH + 2 H(+) [RHEA:14105]
  Location: Cytoplasm
  Function: Catalyzes the reduction of 1-pyrroline-5-carboxylate (PCA) to L-proline.
  Evidence for the pathway: by sequence model

Pathway: L-proline biosynthesis (amino-acid biosynthesis) in Staphylococcus epidermidis (strain ATCC 12228 / FDA PCI 1200).
